GPR50 Promotes Hepatocellular Carcinoma Progression via the Notch Signaling Pathway through Direct Interaction with ADAM17
GPR50 Promotes Hepatocellular Carcinoma Progression via the Notch Signaling Pathway through Direct Interaction with ADAM17. Subbroto Kumar Saha, et al. Mol Ther Oncolytics. 2020 Jun 26;17:332-349. PMC7210388, F8

Schematic Diagram Illustrating GPR50 Function in the Notch Signaling Pathway in HCCGPR50 regulates ADAM17 transcription via the AKT/SP1 axis and directly interacts with ADAM17 to induce ADAM17 enzymatic activity, which subsequently activates ligand-independent Notch signaling, mediating HCC progression.

Text mining of the figure suggests these Homo sapiens genes: GPR50, ADAM17, SP1, HES1, MAML1, NDUFA13
Text mining of the figure suggests these Mus musculus genes: Gpr50, Adam17, Sp1, Hes1, Maml1
